DCAF4: pathway-derived functional interactions
Reactome functional interaction network. Organism: Homo sapiens.

- DCAF4 is acted on by [catalysis] COPS2, COPS3, COPS4, COPS5, COPS6, COPS7A, COPS7B, COPS8, GPS1.
- DCAF4 is functionally linked, without direction, to [same complex, shared input] CAND1, CCDC22, COMMD1, NEDD8, UBE2M.
- DCAF4 is functionally linked, without direction, to [same complex] CUL4A, CUL4B, DDB1, RBX1.